Coenzyme F420 biosynthesis in Archaeoglobus profundus (strain DSM 5631 / JCM 9629 / NBRC 100127 / Av18)

Class: Cofactor biosynthesis

Member: 2-phospho-L-lactate guanylyltransferase, gene cofC (Arcpr_0054), UniProt D2RFQ5, EC 2.7.7.68
  (2S)-2-phospholactate + GTP + H(+) = (2S)-lactyl-2-diphospho-5'-guanosine + diphosphate [RHEA:63424]
  Function: Guanylyltransferase that catalyzes the activation of (2S)-2-phospholactate (2-PL) as (2S)-lactyl-2-diphospho-5'-guanosine, via the condensation of 2-PL with GTP. It is involved in the biosynthesis of coenzyme F420, a hydride carrier cofactor.
  Evidence for the pathway: by sequence model
